A compound

Properties:
- Formula: C19H25N3O5
- Exact mass: 375.1794
- Mol weight: 375.42

Reactions:
- [5-(Aminomethyl)furan-3-yl]methyl diphosphate + gamma-Glutamyltyramine <=> this compound + Diphosphate (R11040, EC 2.5.1.131)

Pathways:
- Methane metabolism (map00680)
- Metabolic pathways (map01100)
- Biosynthesis of cofactors (map01240)

Modules:
- Methanofuran biosynthesis (M00935)

This compound is (4-{4-[2-(gamma-L-Glutamylamino)ethyl]phenoxymethyl}furan-2-yl)methanamine.
KEGG compound C21070
Also called: 4-[N-(gamma-L-Glutamyl)-p-(beta-aminoethyl)phenoxymethyl]-2-(aminomethyl)furan; APMF-Glu

Cross-references:
- PubChem: 295369332
